# beta-lactamase class D OXA-229
KEGG ortholog K19322
Symbol: blaOXA-229
EC: 3.5.2.6

Pathways:
* beta-Lactam resistance (map01501)

Modules:
* Carbapenem resistance (M00851)

Functional classification:
* KEGG Orthology (KO) > Brite Hierarchies > Protein families: signaling and cellular processes > Antimicrobial resistance genes
* Enzymes > 3. Hydrolases > 3.5  Acting on carbon-nitrogen bonds, other than peptide bonds > 3.5.2  In cyclic amides > 3.5.2.6  beta-lactamase
* Antimicrobial resistance genes > Gene variants > beta-Lactamase genes > Class D [MT]
* Antimicrobial resistance: KEGG signatures [br01600.html] > Signature KOs for antimicrobial resistance

Cross-references:
* COG: COG2602
* GO: 0008800 0008658

References:
* Bonnin RA et al. Biochemical and genetic characterization of carbapenem-hydrolyzing beta-lactamase OXA-229 from Acinetobacter bereziniae. Antimicrob Agents Chemother 56:3923-7 (2012) doi:10.1128/AAC.00257-12
